Organism: Homo sapiens

Ligands in cell-cell communication lists:
- PROC (Vitamin K-dependent protein C): listed by Baccin 2019 (via LIANA), CellChatDB v2, CellPhoneDB v5, CellTalkDB, Cellinker (via LIANA), ConnectomeDB2025, HPMR (via LIANA), LIANA consensus, LRdb, NicheNet v1, NicheNet v2, OmniPath ligrecextra, Ramilowski 2015, connectomeDB2020, iTALK; PROC signalling; secreted signaling; ligand-receptor; secreted ligand; literature supported; stimulation; PMID 11099506, 7929370, 10681521, 23454357, 16189514, 12034704
- PF4 (Platelet factor 4): listed by Baccin 2019 (via LIANA), CellTalkDB, Cellinker (via LIANA), ConnectomeDB2025, EMBRACE (via LIANA), HPMR (via LIANA), LIANA consensus, LRdb, NicheNet v1, NicheNet v2, OmniPath ligrecextra, Ramilowski 2015, connectomeDB2020, iTALK; secreted ligand; literature supported; stimulation; PMID 9395524
- APC (Adenomatous polyposis coli protein): listed by Cellinker (via LIANA)
- F2 (Prothrombin): listed by NicheNet v1; predicted
- PF4V1 (Platelet factor 4 variant): listed by OmniPath ligrecextra; PMID 9395524

Receptor: PROCR
Protein name: Endothelial protein C receptor